The Peroxisome Proliferator-activated Receptor Gamma Coactivator 1-beta (PGC-1a) Family (TC 8.A.246)
============================================================

Transporter Classification Database family. Class 8: Accessory Factors Involved in Transport; subclass 8.A: Auxiliary transport proteins. 1 transport systems.

8.A.246.1.1  PGC-1a of 1023 aas and 0 TMSs. See family description for functional details (Zhou et al. 2024). Alternative designations include: PGC, and PPARGC1B.
  Example: PGC1a of Homo sapiens
  Protein: PPARGC1B (Q86YN6) - Peroxisome proliferator-activated receptor gamma coactivator 1-beta - Homo sapiens (Human) - Nucleus